Text mining of the figure suggests these Homo sapiens genes: AGT, LEPR, MIP, MAL, TOP1, LYN, REN, SMAD2, SMAD3, IL19, ECE1, BAX

Caption: Pathway explorer results on hepatic fibrosis/stellate cell activation signaling in IPA. Similar to the HIF1-α signal transduction network, regulated molecular components were visualized via pathway designer tools.
Paper: Oral Epithelial Cells Distinguish between Candida Species with High or Low Pathogenic Potential through MicroRNA Regulation. Márton Horváth, et al. mSystems. 2021 May-Jun;6(3):e00163-21. PMC8125073, F7
Pathway figure: Oral Epithelial Cells Distinguish between Candida Species with High or Low Pathogenic Potential through MicroRNA Regulation
